Activated-Factor-B (cpd22301) in ModelSEED biochemistry

Synonyms: an activated factor B

MetaCyc Activated-Factor-B

Formed in:
- LIMULUS-CLOTTING-FACTOR-B <=> Activated-Factor-B (rxn18110, EC 3.4.21.84)
- H2O + LIMULUS-CLOTTING-FACTOR-B <=> Activated-Factor-B + Peptides-holder (rxn47811, EC 3.4.21.84)